MNXR178487: RXN0-6464.c

Reaction: G6318-MONOMER (MNXM521722) + MONOMER0-4180 (MNXM570884) = G6319-MONOMER (MNXM521723) + MONOMER0-4178 (MNXM570883)
Not balanced or not checked.
Compounds:
- G6318-MONOMER (MNXM521722; seedM:cpd29266)
- MONOMER0-4180 (MNXM570884; seedM:cpd29387)
- G6319-MONOMER (MNXM521723; seedM:cpd29267)
- MONOMER0-4178 (MNXM570883; seedM:cpd29386)

The same reaction in each source database:
- ModelSEED rxn28749 (RXN0-6464.c): G6319-MONOMER + MONOMER0-4178 = G6318-MONOMER + MONOMER0-4180
